Esculetin (cpd06158) in ModelSEED biochemistry

formula C9H6O4, charge 0, mass 178.0; SMILES O=c1ccc2cc(O)c(O)cc2o1; InChIKey ILEDWLMCKZNDJK-UHFFFAOYSA-N

Synonyms: 6, 7-dihydroxycoumarin; 6,7-Dihydroxy-2-chromenone; 6,7-dihydroxy-1-benzopyran-2-one; 6,7-dihydroxy-2-chromenone; 6,7-dihydroxy-2H-1-benzopyran-2-one; 6,7-dihydroxy-2H-chromen-2-one; 6,7-dihydroxycoumarin; Aesculetin

KEGG C09263; MetaCyc CPD-8097; ChEBI 490095

Formed in:
- Umbelliferone => Esculetin (rxn28463)
- 2'-Hydroxy caffeic acid <=> Esculetin (rxn28469)
- H2O + Umbelliferone => 2 H+ + Esculetin (rxn32897)
- 2,4,6-trihydroxycinnamoyl-CoA => CoA + Esculetin (rxn47806)
Consumed in:
- beta-D-Glucose + Esculetin => H2O + Esculin (rxn21119)
- H2O + Esculetin => H+ + 3,4,6-trihydroxy-cis-cinnamate (rxn24825)
- Esculetin <=> Scopoletin + Demethylated-methyl-acceptors (rxn28464)
- Esculetin <=> Isoscopoletin + Demethylated-methyl-acceptors (rxn28476)
- Esculetin => 3,4,6-trihydroxy-cis-cinnamate (rxn30954)
- S-Adenosyl-L-methionine + Esculetin <=> S-Adenosyl-homocysteine + H+ + Scopoletin (rxn32667)
- UDP-glucose + Esculetin => UDP + H+ + Esculin (rxn41347)
- UDP-glucose + Esculetin => UDP + H+ + 3-O-beta-D-glucosyl-esculetin (rxn44656)
- Geranyldiphosphate + Esculetin => PPi + 8-geranylesculetin (rxn44712)
- D-Glucose + Esculetin => H2O + Cichoriin (rxn45827)
- UDP-glucose + Esculetin => UDP + H+ + 4-O-beta-D-glucosyl-esculetin (rxn46355)
- S-Adenosyl-L-methionine + Esculetin <=> S-Adenosyl-homocysteine + H+ + Isoscopoletin (rxn46814)
- D-Glucose + Esculetin => H2O + Esculin (rxn48128)
- UDP-glucose + Esculetin => UDP + H+ + Cichoriin (rxn48229)